Curated chemical-gene interactions, Comparative Toxicogenomics Database
Organism: Oryctolagus cuniculus

The compound results in increased expression of protein:
- PRKG1 (PMID 32717242)

The compound results in decreased activity of protein:
- SLC5A2 (PMID 32717242)

Effects on cell and tissue processes:
- the compound results in increased negative regulation of systemic arterial blood pressure, in Cardiovascular System (PMID 32717242)
- 4-Aminopyridine inhibits the reaction [the compound inhibits the reaction [Phenylephrine results in increased positive regulation of vasoconstriction]], in Aorta (PMID 32717242)
- the compound inhibits the reaction [Phenylephrine results in increased positive regulation of vasoconstriction], in Aorta (PMID 32717242)
- KT 5823 inhibits the reaction [the compound inhibits the reaction [Phenylephrine results in increased positive regulation of vasoconstriction]], in Aorta (PMID 32717242)

Compound: empagliflozin (MeSH C570240)
